Organism: Escherichia coli O139:H28 (strain E24377A / ETEC)

Member: 3-ketoacyl-CoA thiolase, gene fadA (EcE24377A_4364), UniProt A7ZU50, EC 2.3.1.16
  an acyl-CoA + acetyl-CoA = a 3-oxoacyl-CoA + CoA [RHEA:21564]
  Location: Cytoplasm
  Evidence for the pathway: by sequence model
Member: Fatty acid oxidation complex subunit alpha, gene fadB (EcE24377A_4365), UniProt A7ZU51, EC 4.2.1.17, 5.1.2.3, 5.3.3.8, 1.1.1.35
  a (3S)-3-hydroxyacyl-CoA + NAD(+) = a 3-oxoacyl-CoA + NADH + H(+) [RHEA:22432]
  a (3S)-3-hydroxyacyl-CoA = a (2E)-enoyl-CoA + H2O [RHEA:16105]
  a 4-saturated-(3S)-3-hydroxyacyl-CoA = a (3E)-enoyl-CoA + H2O [RHEA:20724]
  (3S)-3-hydroxybutanoyl-CoA = (3R)-3-hydroxybutanoyl-CoA [RHEA:21760]
  a (3Z)-enoyl-CoA = a 4-saturated (2E)-enoyl-CoA [RHEA:45900]
  a (3E)-enoyl-CoA = a 4-saturated (2E)-enoyl-CoA [RHEA:45228]
  Evidence for the pathway: by sequence model
Member: 3-ketoacyl-CoA thiolase, gene fadI (EcE24377A_2638), UniProt A7ZPF9, EC 2.3.1.16
  an acyl-CoA + acetyl-CoA = a 3-oxoacyl-CoA + CoA [RHEA:21564]
  Location: Cytoplasm
  Evidence for the pathway: by sequence model
Member: Fatty acid oxidation complex subunit alpha, gene fadJ (EcE24377A_2637), UniProt A7ZPF8, EC 4.2.1.17, 5.1.2.3, 1.1.1.35
  a (3S)-3-hydroxyacyl-CoA = a (2E)-enoyl-CoA + H2O [RHEA:16105]
  a 4-saturated-(3S)-3-hydroxyacyl-CoA = a (3E)-enoyl-CoA + H2O [RHEA:20724]
  a (3S)-3-hydroxyacyl-CoA + NAD(+) = a 3-oxoacyl-CoA + NADH + H(+) [RHEA:22432]
  (3S)-3-hydroxybutanoyl-CoA = (3R)-3-hydroxybutanoyl-CoA [RHEA:21760]
  Location: Cytoplasm
  Function: Catalyzes the formation of a hydroxyacyl-CoA by addition of water on enoyl-CoA. Also exhibits 3-hydroxyacyl-CoA epimerase and 3-hydroxyacyl-CoA dehydrogenase activities.
  Evidence for the pathway: by sequence model

Pathway: fatty acid beta-oxidation (lipid metabolism) in Escherichia coli O139:H28 (strain E24377A / ETEC).
